One subsystem of hp26695 (BioModels MODEL2404260001), a genome-scale metabolic model of an unnamed organism: 9 reactions and 9 genes.
The model assigns no subsystems; reactions are grouped by the KEGG pathway of their KEGG reaction, so a group may be only a fragment of its pathway.

1. D-alanine-D-alanine ligase (reversible), EC 6.3.2.4
   2 D-Alanine + ATP C10H12N5O13P3 <-> D-Alanyl-D-alanine + ADP C10H12N5O10P2 + H+ + Phosphate  (cytosol)
   Genes: ddl
   KEGG R01150

2. UDP-N-acetylmuramoyl-L-alanyl-D-glutamyl-meso-2,6-diaminopimeloyl-D-alanyl-D-alanine synthetase, EC 6.3.2.10, 6.3.2.15
   D-Alanyl-D-alanine + ATP C10H12N5O13P3 + UDP-N-acetylmuramoyl-L-alanyl-D-gamma-glutamyl-meso-2,6-diaminopimelate -> ADP C10H12N5O10P2 + H+ + Phosphate + UDP-N-acetylmuramoyl-L-alanyl-D-glutamyl-meso-2,6-diaminopimeloyl-D-alanyl-D-alanine  (cytosol)
   Genes: HP0740
   KEGG R04617

3. Phospho-N-acetylmuramoyl-pentapeptide-transferase (meso-2,6-diaminopimelate), EC 2.7.8.13
   Undecaprenyl phosphate + UDP-N-acetylmuramoyl-L-alanyl-D-glutamyl-meso-2,6-diaminopimeloyl-D-alanyl-D-alanine -> Undecaprenyl-diphospho-N-acetylmuramoyl-L-alanyl-D-glutamyl-meso-2,6-diaminopimeloyl-D-alanyl-D-alanine + UMP  (cytosol)
   Genes: mraY
   KEGG R05630

4. UDP-N-acetylglucosamine 1-carboxyvinyltransferase, EC 2.5.1.7
   Phosphoenolpyruvate + UDP-N-acetyl-D-glucosamine -> UDP-N-acetyl-3-O-(1-carboxyvinyl)-D-glucosamine + Phosphate  (cytosol)
   Genes: murA
   KEGG R00660

5. UDP-N-acetylenolpyruvoylglucosamine reductase, EC 1.1.1.158, 1.3.1.98
   H+ + Nicotinamide adenine dinucleotide phosphate - reduced + UDP-N-acetyl-3-O-(1-carboxyvinyl)-D-glucosamine -> Nicotinamide adenine dinucleotide phosphate + UDP-N-acetylmuramate  (cytosol)
   Genes: murB
   KEGG R03192

6. UDP-N-acetylmuramoyl-L-alanine synthetase, EC 6.3.2.8
   UDP-N-acetylmuramate + L-Alanine + ATP C10H12N5O13P3 -> ADP C10H12N5O10P2 + H+ + Phosphate + UDP-N-acetylmuramoyl-L-alanine  (cytosol)
   Genes: murC
   KEGG R03193

7. UDP-N-acetylmuramoyl-L-alanyl-D-glutamate synthetase, EC 6.3.2.9
   UDP-N-acetylmuramoyl-L-alanine + ATP C10H12N5O13P3 + D-Glutamate -> ADP C10H12N5O10P2 + H+ + Phosphate + UDP-N-acetylmuramoyl-L-alanyl-D-glutamate  (cytosol)
   Genes: murD
   KEGG R02783

8. UDP-N-acetylmuramoyl-L-alanyl-D-glutamyl-meso-2,6-diaminopimelate synthetase, EC 6.3.2.13
   UDP-N-acetylmuramoyl-L-alanyl-D-glutamate + Meso-2,6-Diaminoheptanedioate + ATP C10H12N5O13P3 -> UDP-N-acetylmuramoyl-L-alanyl-D-gamma-glutamyl-meso-2,6-diaminopimelate + ADP C10H12N5O10P2 + H+ + Phosphate  (cytosol)
   Genes: murE
   KEGG R02788

9. Undecaprenyl-diphosphatase, EC 3.6.1.27
   Undecaprenyl diphosphate + H2O -> 2 H+ + Phosphate + Undecaprenyl phosphate  (cytosol)
   Genes: HP0851
   KEGG R05627

Subsystem: Peptidoglycan biosynthesis